# chemotactic signal transduction system substrate-binding protein BasB
KEGG ortholog K23315
Symbol: basB
